Target: TRPV6
Organism: Homo sapiens
Identifier: Q9H1D0
Protein name: Transient receptor potential cation channel subfamily V member 6

Regulation collected from pathway and interaction resources:
1. CALM1 (Calmodulin-1) inhibits TRPV6 [HINT, HPRD, TRIP; PMID 30116787, 11248124, 12765696, 15123711, 16959851, 20926660]
2. CALM2 (Calmodulin-2) inhibits TRPV6 [TRIP; PMID 11248124, 12765696, 15123711, 16959851, 20926660]
3. CALM3 (Calmodulin-3) inhibits TRPV6 [TRIP; PMID 11248124, 12765696, 15123711, 16959851, 20926660]
4. PRKCA (Protein kinase C alpha type) acts on TRPV6 [HPRD, HPRD-phos, NetworKIN, PhosphoNetworks, PhosphoPoint, PhosphoSite, iPTMnet, phosphoELM; PMID 11248124, 17570479, 32186440]
5. S100A10 (Protein S100-A10) activates TRPV6 [CellTalkDB, HPRD, SPIKE, TRIP; PMID 18187190, 12660155, 16189514]
6. KL (Klotho) activates TRPV6 [TRIP; PMID 16239475, 18495742]
7. NUMB (Protein numb homolog) inhibits TRPV6 [TRIP; PMID 23140583, 24704446]
8. PTPN1 (Tyrosine-protein phosphatase non-receptor type 1) inhibits TRPV6 [DEPOD, HINT, HPRD, IntAct, Lit-BM-17, SIGNOR, SPIKE, TRIP; PMID 15894168, 17197020]
9. TRPC1 (Short transient receptor potential channel 1) inhibits TRPV6 [TRIP; PMID 22932896, 25172921]
10. TRPV5 (Transient receptor potential cation channel subfamily V member 5) activates TRPV6 [TRIP; PMID 12574114, 19295174]
11. FYN (Tyrosine-protein kinase Fyn) activates TRPV6 [TRIP, Wang; PMID 17197020]
12. NHERF4 (Na(+)/H(+) exchange regulatory cofactor NHE-RF4) activates TRPV6 [TRIP; PMID 17645868]
13. NIPSNAP1 (Protein NipSnap homolog 1) inhibits TRPV6 [TRIP; PMID 18392847]
14. PRKCB (Protein kinase C beta type) inhibits TRPV6 [PhosphoSite, SIGNOR, iPTMnet; PMID 19805577]
15. RAB11A (Ras-related protein Rab-11A) activates TRPV6 [TRIP; PMID 16354700]
16. RGS2 (Regulator of G protein signaling 2) inhibits TRPV6 [TRIP; PMID 16895908]
17. SRC (Proto-oncogene tyrosine-protein kinase Src) activates TRPV6 [TRIP, Wang; PMID 17197020]
18. Signalling regulators without a cited paper, each activates TRPV6: BLK, FGR, HCK, LCK, LYN, YES1 [Wang]
19. VDR (Vitamin D3 receptor) induces transcription of TRPV6 [ExTRI, GEREDB, KEGG, NTNU.Curated, TRRUST, DoRothEA confidence A; PMID 16574738, 17293108, 17556365, 20227497, 22563729]
20. ATF4 (Cyclic AMP-dependent transcription factor ATF-4) induces transcription of TRPV6 [ExTRI, NTNU.Curated; PMID 17042743]
21. DDIT3 (DNA damage-inducible transcript 3 protein) induces transcription of TRPV6 [ExTRI, NTNU.Curated; PMID 18940792]
22. DDIT3 (DDIT3 upstream open reading frame protein) induces transcription of TRPV6 [ExTRI, NTNU.Curated; PMID 18940792]
23. HIF1A (Hypoxia-inducible factor 1-alpha) regulates transcription of TRPV6 [HTRIdb; PMID 19828020]
24. Phosphorylation at Ser184 by PRKCB [PhosphoSite, SIGNOR; PMID 19805577]
25. Phosphorylation at Thr728 by PRKCB [PhosphoSite, SIGNOR; PMID 19805577]
26. Phosphorylation at Thr742 by PRKCA [PhosphoSite]
27. Binding partners, no direction known: CALB1 [HPRD, SPIKE; PMID 16763551]; MDFI [HPRD, SPIKE, TRIP; PMID 16189514, 16713569]; TRPV6 [HINT, HPRD; PMID 15192090, 29258289, 29941865, 30116787, 33246965, 34725357, 37160865, 37532722]

Intercellular roles and location: cell surface, extracellular, intracellular, ion channel, peripheral, plasma membrane, receptor, transmembrane, transporter